MNXR162634: SDPDS 2

Reaction: (S)-2-succinylamino-6-oxoheptanedioate + H2O = succinate + (2S,6S)-2,6-diaminopimelate
Not balanced or not checked.
Compounds:
- (S)-2-succinylamino-6-oxoheptanedioate (MNXM1563; chebi:15685), C11H12NO8, charge -3, SMILES O=C([O-])CCC(=O)N[C@@H](CCCC(=O)C(=O)[O-])C(=O)[O-]
- H2O (WATER; mnx:WATER), H2O, charge 0, SMILES [H]O[H]
- succinate (MNXM25; chebi:30031), C4H4O4, charge -2, SMILES O=C([O-])CCC(=O)[O-]
- (2S,6S)-2,6-diaminopimelate (MNXM644; chebi:57609), C7H14N2O4, charge 0, SMILES [NH3+][C@@H](CCC[C@H]([NH3+])C(=O)[O-])C(=O)[O-]

The same reaction in each source database:
- BiGG SDPDS_2 (SDPDS 2): LL-2,6-Diaminoheptanedioate + Succinate = H2O H2O + N-Succinyl-2-L-amino-6-oxoheptanedioate
